Homer3 (MGI:MGI:1347359)
Organism: Mus musculus
Type: Gene Ontology causal activity model

Annotated activities:
- Homer3 acts causally upstream of or within G protein-coupled glutamate receptor signaling pathway [author statement supported by traceable reference: PMID 9808458]
- Homer3 has protein binding; input Pax6 [physical interaction: PMID 16098226]
- Homer3 has protein binding; input Grm1 [physical interaction: PMID 18480293]
- Homer3 has protein domain specific binding; input Pax6 [physical interaction: PMID 16098226]
Other statements:
- Homer3 (located in basal part of cell (part of pancreatic acinus; part of pancreatic acinar cell)) [direct assay: PMID 12860966]
- Homer3 (located in cytosol) [direct assay: PMID 18480293]
- Homer3 (located in postsynaptic density (part of cerebellum; part of Purkinje cell)) [direct assay: PMID 18480293]